Caption: Simplified pathway of the electrochemical deoxygenation of xylolactone to δ‐valerolactone. DSA=dimensionally stable anode.
Paper: Modern Electrochemical Aspects for the Synthesis of Value‐Added Organic Products. Sabine Möhle, et al. Angew Chem Int Ed Engl. 2018 May 22;57(21):6018-6041. PMC6001547, S24
Pathway figure: Simplified pathway of the electrochemical deoxygenation of xylolactone to D‐valerolactone
